Regulon: cg0146 regulon
Species: Corynebacterium glutamicum ATCC 13032
Database: CoryneRegNet 7

Activated targets (1):
- cg0350: site ctgccagcaa and ctaacacccc and ctaacatggt, experimental, PMID 25876601

Repressed targets (6):
Operon starting at cg0144
  - sixA (cg0142): experimental, PMID 22178972
  - mtlD (cg0143): experimental, PMID 22178972
  - rbtT (cg0144): experimental, PMID 22178972
Operon starting at cg0146
  - cg0146: site ctaacaacat and ctaacaacaa and ctaacataaa and tcaacaaaat, experimental, PMID 21320555, 22178972
  - xylB (cg0147): experimental, PMID 21320555, 22178972
- adhA (cg3107): site tcaacaaccg, experimental, PMID 21320555, 22178972
